# AMPA receptor complex (anti-GluA1-a)

Organism: Rattus norvegicus
Source: CORUM
Cell line: rat brain
Purification: coimmunoprecipitation; blue native page
Reference: PMID 22632720

Native AMPA-type glutamate receptors from brain were shown to appear with heteromultimeric architecture: a defined core with a variable periphery resulting in an apparent molecular mass between 0.6 and 1 MDa.These protein complexes are responsible for a variety of processes in the mammalian brain including fast excitatory neurotransmission, postsynaptic plasticity, or synapse development. In the study, several AMPA receptors were detected, e.g. dependent on the purification conditions. We only included the six protein complexes of this set, which were purified under stringent conditions (solubilization with CL-91) and where more than 50% of the subunits were target knockout-controlled. Since Shisa9 from rat was not available in the UniProt database at the time of annotation, the orthologous protein from homo sapiens was used.

Subunits (24):
- Cacng2 (calcium voltage-gated channel auxiliary subunit gamma 2): Voltage-dependent calcium channel gamma-2 subunit
- Cacng3 (calcium voltage-gated channel auxiliary subunit gamma 3): Voltage-dependent calcium channel gamma-3 subunit
- Cacng4 (calcium voltage-gated channel auxiliary subunit gamma 4): Voltage-dependent calcium channel gamma-4 subunit
- Cacng7 (calcium voltage-gated channel auxiliary subunit gamma 7): Voltage-dependent calcium channel gamma-7 subunit
- Cacng8 (calcium voltage-gated channel auxiliary subunit gamma 8): Voltage-dependent calcium channel gamma-8 subunit
- Cnih2 (cornichon family AMPA receptor auxiliary protein 2): Protein cornichon homolog 2
- Cnih3 (cornichon family AMPA receptor auxiliary protein 3): Protein cornichon homolog 3
- Cpt1c (carnitine palmitoyltransferase 1c): Carnitine O-palmitoyltransferase 1, brain isoform
- Dlg4 (discs large MAGUK scaffold protein 4): Disks large homolog 4
- Frrs1l (ferric-chelate reductase 1-like): DOMON domain-containing protein FRRS1L
- Gria1 (glutamate ionotropic receptor AMPA type subunit 1): Glutamate receptor 1
- Gria2 (glutamate ionotropic receptor AMPA type subunit 2): Glutamate receptor 2
- Gria3 (glutamate ionotropic receptor AMPA type subunit 3): Glutamate receptor 3
- Gria4 (glutamate ionotropic receptor AMPA type subunit 4): Glutamate receptor 4
- Gsg1l (GSG1-like): Germ cell-specific gene 1-like protein
- Nrn1 (neuritin 1): Neuritin
- Olfm1 (olfactomedin 1): Noelin
- Olfm2 (olfactomedin 2): Noelin-2
- Olfm3 (olfactomedin 3): Noelin-3
- Prrt1 (proline-rich transmembrane protein 1): Proline-rich transmembrane protein 1
- Prrt2 (proline-rich transmembrane protein 2): Proline-rich transmembrane protein 2
- Shisa9 (shisa family member 9): Protein shisa-9
- Vwc2 (von Willebrand factor C domain containing 2): Similar to crossveinless 2 CG15671-PA, isoform CRA_a
- Vwc2l (von Willebrand factor C domain containing 2 like): Similar to PSST739 protein (Predicted)

Functions: membrane; synaptic signaling; synapse organization; regulation of synaptic plasticity; AMPA glutamate receptor activity
